RPS6KA4 (ribosomal protein S6 kinase A4)
Homo sapiens, PhosphoSitePlus kinase-substrate dataset

Notation: residue and position, then seven residues on each side, with modifiable residues in lower case

Substrates (5):
- ATXN1 (ataxin 1): S775 AtRKRRWsAPESRKL (in vitro)
- CREB1 (cAMP responsive element binding protein 1): S119 EILsRRPsyRkILND in pKID (in vivo)
- H3C1 (H3 clustered histone 1): S28 ATkAArksAPATGGV in Histone (in vivo)
- RELA (RELA proto-oncogene, NF-kB subunit): S276 sMQLRRPsDRELsEP in RHD_dimer (in vivo)
- RPS6KA4 (ribosomal protein S6 kinase A4): S196 EEkERtFsFCGTIEY in Pkinase (in vivo)
